Cell Envelope Biosynthesis in Blattabacterium cuenoti
Subsystem of González-Domenech2012_MetabolicNetwork_iCG238 (BioModels MODEL1110130000), a genome-scale metabolic model of Blattabacterium cuenoti. It holds 21 reactions and 18 genes.

1. D-alanine-D-alanine ligase (reversible), EC 6.3.2.4
   2 D-Alanine_C3H7NO2 + ATP_C10H12N5O13P3 => ADP_C10H12N5O10P2 + D-Alanyl-D-alanine_C6H12N2O3 + H+_H + Phosphate_HO4P  (cytosol)
   Genes: BLBBGE_126

2. UDP-N-acetylmuramoyl-L-alanyl-D-glutamyl-meso-2,6-diaminopimeloyl-D-alanyl-D-alanine synthetase, EC 6.3.2.15
   D-Alanyl-D-alanine_C6H12N2O3 + ATP_C10H12N5O13P3 + UDP-N-acetylmuramoyl-L-alanyl-D-gamma-glutamyl-meso-2,6-diaminopimelate_C35H51N7O26P2 => ADP_C10H12N5O10P2 + H+_H + Phosphate_HO4P + UDP-N-acetylmuramoyl-L-alanyl-D-glutamyl-meso-2,6-diaminopimeloyl-D-alanyl-D-alanine_C41H61N9O28P2  (cytosol)
   Genes: BLBBGE_100

3. UDP-N-acetylglucosamine diphosphorylase, EC 2.7.7.23
   N-Acetyl-D-glucosamine 1-phosphate_C8H14NO9P + H+_H + UTP_C9H11N2O15P3 => Diphosphate_HO7P2 + UDP-N-acetyl-D-glucosamine_C17H25N3O17P2  (cytosol)
   Genes: BLBBGE_605

4. UDP-N-acetylglucosamine acyltransferase, EC 2.3.1.129
   (R)-3-Hydroxytetradecanoyl-[acyl-carrier protein]_C25H47N2O9PRS + UDP-N-acetyl-D-glucosamine_C17H25N3O17P2 <=> acyl carrier protein_C11H21N2O7PRS + UDP-3-O-(3-hydroxytetradecanoyl)-N-acetylglucosamine_C31H51N3O19P2  (cytosol)

5. UDP-3-O-acetylglucosamine deacetylase, EC 3.5.1.108
   H2O_H2O + UDP-3-O-(3-hydroxytetradecanoyl)-N-acetylglucosamine_C31H51N3O19P2 => Acetate_C2H3O2 + UDP-3-O-(3-hydroxytetradecanoyl)-D-glucosamine_C29H50N3O18P2  (cytosol)
   Genes: BLBBGE_037

6. UDP-N-acetylglucosamine 1-carboxyvinyltransferase, EC 2.5.1.7
   Phosphoenolpyruvate_C3H2O6P + UDP-N-acetyl-D-glucosamine_C17H25N3O17P2 => Phosphate_HO4P + UDP-N-acetyl-3-O-(1-carboxyvinyl)-D-glucosamine_C20H26N3O19P2  (cytosol)
   Genes: BLBBGE_135

7. UDP-N-acetylenolpyruvoylglucosamine reductase, EC 1.1.1.158
   H+_H + Nicotinamide adenine dinucleotide phosphate - reduced_C21H26N7O17P3 + UDP-N-acetyl-3-O-(1-carboxyvinyl)-D-glucosamine_C20H26N3O19P2 => Nicotinamide adenine dinucleotide phosphate_C21H25N7O17P3 + UDP-N-acetylmuramate_C20H28N3O19P2  (cytosol)
   Genes: BLBBGE_376

8. UDP-N-acetylmuramoyl-L-alanine synthetase, EC 6.3.2.8
   L-Alanine_C3H7NO2 + ATP_C10H12N5O13P3 + UDP-N-acetylmuramate_C20H28N3O19P2 => ADP_C10H12N5O10P2 + H+_H + Phosphate_HO4P + UDP-N-acetylmuramoyl-L-alanine_C23H33N4O20P2  (cytosol)
   Genes: BLBBGE_385

9. UDP-N-acetylmuramoyl-L-alanyl-D-glutamate synthetase, EC 6.3.2.9
   ATP_C10H12N5O13P3 + D-Glutamate_C5H8NO4 + UDP-N-acetylmuramoyl-L-alanine_C23H33N4O20P2 => ADP_C10H12N5O10P2 + H+_H + Phosphate_HO4P + UDP-N-acetylmuramoyl-L-alanyl-D-glutamate_C28H39N5O23P2  (cytosol)
   Genes: BLBBGE_388

10. UDP-N-acetylmuramoyl-L-alanyl-D-glutamyl-meso-2,6-diaminopimelate synthetase, EC 6.3.2.13
   meso-2,6-Diaminoheptanedioate_C7H14N2O4 + ATP_C10H12N5O13P3 + UDP-N-acetylmuramoyl-L-alanyl-D-glutamate_C28H39N5O23P2 => ADP_C10H12N5O10P2 + H+_H + Phosphate_HO4P + UDP-N-acetylmuramoyl-L-alanyl-D-gamma-glutamyl-meso-2,6-diaminopimelate_C35H51N7O26P2  (cytosol)
   Genes: BLBBGE_390

11. UDP-N-acetylglucosamine-N-acetylmuramyl-(pentapeptide)pyrophosphoryl-undecaprenol N-acetylglucosamine transferase, EC 2.4.1.227
   UDP-N-acetyl-D-glucosamine_C17H25N3O17P2 + Undecaprenyl-diphospho-N-acetylmuramoyl-L-alanyl-D-glutamyl-meso-2,6-diaminopimeloyl-D-alanyl-D-alanine_C87H139N7O23P2 => H+_H + Undecaprenyl-diphospho-N-acetylmuramoyl-(N-acetylglucosamine)-L-ala-D-glu-meso-2,6-diaminopimeloyl-D-ala-D-ala_C95H152N8O28P2 + UDP_C9H11N2O12P2  (cytosol)
   Genes: BLBBGE_386

12. Peptidoglycan subunit synthesis
   Undecaprenyl-diphospho-N-acetylmuramoyl-(N-acetylglucosamine)-L-ala-D-glu-meso-2,6-diaminopimeloyl-D-ala-D-ala_C95H152N8O28P2 => H+_H + Peptidoglycan subunit of Blattabacterium Blattella germanica_C40H62N8O21 + Undecaprenyl diphosphate_C55H89O7P2  (cytosol)
   Genes: BLBBGE_284

13. undecaprenyl-diphosphatase, EC 3.6.1.27
   H2O_H2O + Undecaprenyl diphosphate_C55H89O7P2 => H+_H + Phosphate_HO4P + Undecaprenyl phosphate_C55H89O4P  (cytosol)
   Genes: BLBBGE_362

14. phospho-N-acetylmuramoyl-pentapeptide-transferase (meso-2,6-diaminopimelate), EC 2.7.8.13
   Undecaprenyl phosphate_C55H89O4P + UDP-N-acetylmuramoyl-L-alanyl-D-glutamyl-meso-2,6-diaminopimeloyl-D-alanyl-D-alanine_C41H61N9O28P2 => Undecaprenyl-diphospho-N-acetylmuramoyl-L-alanyl-D-glutamyl-meso-2,6-diaminopimeloyl-D-alanyl-D-alanine_C87H139N7O23P2 + UMP_C9H11N2O9P  (cytosol)
   Genes: BLBBGE_389

15. glucosamine-1-phosphate N-acetyltransferase, EC 2.3.1.157
   Acetyl-CoA_C23H34N7O17P3S + D-Glucosamine 1-phosphate_C6H13NO8P => N-Acetyl-D-glucosamine 1-phosphate_C8H14NO9P + Coenzyme A_C21H32N7O16P3S + H+_H  (cytosol)
   Genes: BLBBGE_605

16. glutamine-fructose-6-phosphate transaminase, EC 2.6.1.16
   D-Fructose 6-phosphate_C6H11O9P + L-Glutamine_C5H10N2O3 => D-Glucosamine 6-phosphate_C6H13NO8P + L-Glutamate_C5H8NO4  (cytosol)
   Genes: BLBBGE_289

17. phosphoglucosamine mutase, EC 5.4.2.10
   D-Glucosamine 1-phosphate_C6H13NO8P <=> D-Glucosamine 6-phosphate_C6H13NO8P  (cytosol)
   Genes: BLBBGE_157

18. glutamate racemase, EC 5.1.1.3
   D-Glutamate_C5H8NO4 <=> L-Glutamate_C5H8NO4  (cytosol)
   Genes: BLBBGE_411

19. _mevalonate kinase, EC 2.7.1.36
   ATP_C10H12N5O13P3 + (R)-mevalonate_C6H11O4 => ADP_C10H12N5O10P2 + Mevalonate-5-phosphate + 2 H+_H  (cytosol)
   Genes: BLBBGE_085

20. phosphomevalonate kinase, EC 2.7.4.2
   Mevalonate-5-phosphate + ATP_C10H12N5O13P3 => (R)-5-Diphosphomevalonate_C6H10O10P2 + ADP_C10H12N5O10P2  (cytosol)
   Genes: BLBBGE_085

21. diphosphomevalonate decarboxylase, EC 4.1.1.33
   (R)-5-Diphosphomevalonate_C6H10O10P2 + ATP_C10H12N5O13P3 => ADP_C10H12N5O10P2 + CO2_CO2 + Isopentenyl diphosphate_C5H9O7P2 + Phosphate_HO4P  (cytosol)
   Genes: BLBBGE_357